Organism: Yersinia pestis

Sub-pathway: CO(2) and NH(3) from urea (urease route)
Step 1 of 1: Urease subunit gamma, gene ureA (YPO2665), UniProt P69994, EC 3.5.1.5
  urea + 2 H2O + H(+) = hydrogencarbonate + 2 NH4(+) [RHEA:20557]
  Location: Cytoplasm
  Evidence for the pathway: by sequence model
Step 1 of 1: Urease subunit beta, gene ureB (YPO2666), UniProt P69990, EC 3.5.1.5
  urea + 2 H2O + H(+) = hydrogencarbonate + 2 NH4(+) [RHEA:20557]
  Location: Cytoplasm
  Evidence for the pathway: by sequence model
Step 1 of 1: Urease subunit alpha, gene ureC (YPO2667), UniProt Q9ZFR9, EC 3.5.1.5
  urea + 2 H2O + H(+) = hydrogencarbonate + 2 NH4(+) [RHEA:20557]
  Cofactors: Ni cation
  Location: Cytoplasm
  Evidence for the pathway: by sequence model

Pathway: urea degradation (nitrogen metabolism) in Yersinia pestis.
